# NF1 (neurofibromin 1)

Organism: Homo sapiens
Source: TRRUST v2
Content: regulatory links found by sentence-based text mining and checked by hand

Activated targets (3):
- FOS (Fos proto-oncogene, AP-1 transcription factor subunit): PMID 9562250
- MYC (MYC proto-oncogene, bHLH transcription factor): PMID 9562250
- TP53 (tumor protein p53): PMID 10634504, 8816507

Repressed targets (2):
- AFP (alpha fetoprotein): PMID 7549116
- PLAT (plasminogen activator, tissue type): PMID 15044208

Targets, direction not stated (9):
- PPP2R2D (protein phosphatase 2 regulatory subunit Bdelta): PMID 22539979
- SFTPB (surfactant protein B): PMID 7580940
- MBP (myelin basic protein): PMID 9765312
- HSD11B2 (hydroxysteroid 11-beta dehydrogenase 2): PMID 17551100
- DDB2 (damage specific DNA binding protein 2): PMID 12527763
- DDB1 (damage specific DNA binding protein 1): PMID 12527763
- MSH2 (mutS homolog 2): PMID 19639020
- SP3 (Sp3 transcription factor): PMID 18342022
- GNRH1 (gonadotropin releasing hormone 1): PMID 15319450
